Evatanepag
KEGG drug group DG01894

Members:
  D09613  Evatanepag (USAN/INN)
  D09614  Evatanepag sodium (USAN)
